Markers and Reporters to Reveal the Hierarchy in Heterogeneous Cancer Stem Cells
Markers and Reporters to Reveal the Hierarchy in Heterogeneous Cancer Stem Cells. Amrutha Mohan, et al. Front Cell Dev Biol. 2021;9:668851. PMC8209516, F3

CD133 in the regulation of CSCs. The expression of CD133 and its conversion to active form containing AC133 epitope by glycosylation is regulated by upstream signals like hypoxia and pathways like MAPK and WNT. The active CD133 primarily regulate WNT/β-catenin pathway to drive self-renewal.

Candidate Homo sapiens genes, from OCR of the figure and alias matching: SOX2, NOTCH1, CTNNB1, HDAC6
